BioModels MODEL0403928902: Nutsch2005_phototaxis_noncyc_repellent_light (part 5 of 6)

Publication: PMID 17708428

A quantitative model of the switch cycle of an archaeal flagellar motor and its sensory control, Nutsch et al, Biophys. J. 2005 ( 16192281 ) and del Rosario et al, IET Syst. Biol. 2007 ( 17708428 ). This is the non-cyclic model for spontaneous simulations used in creating Figure 5C of del Rosario 2007. The value plotted in the figure is ks*A_43(t)/max(ks*A_43(t)), where ks is a model parameter. In the figure, the asymmetric model with 10% and 50% increase in parameter R_cw are compared with data for spontaneous, repellent and attractant stimuli.
There are 5 SBML models provided:
spontaneous simulations (all light parameters Iuv, Ibl and Ior are zero)
repellent dark (sensor via SRII but with Ibl = 0)
repellent light (sensor via SRII)
attractant dark (sensor via SRI but with Iuv=Ior=0)
attractant light (sensor via SRI)
The 5 SBML files are "symmetric" models since the parameters in the clockwise and counter-clockwise directions are equal. For the asymmetric simulations in Figure 5c, parameter R_cw must be increased 10% and 50%.
We provide the following Matlab code to plot figure 5c using the Systems Biology Toolbox:
---- begining of Matlab code
myodeoptions = odeset('AbsTol', 1e-10, 'RelTol', 1e-8);
dark1 = linspace(0, 2, 1000);
lighton = linspace(2, 2+0.02, 100);
dark2 = linspace(2+0.02, 60, 1000);
%for spontaneous, no need to separate since all dark
tspan = [dark1,lighton(2:end),dark2(2:end)];
sbmodspont = SBmodel('Nutsch2005_phototaxis_noncyc_spont.xml');
sbmodrepdark = SBmodel('Nutsch2005_phototaxis_noncyc_rep_dark.xml');
sbmodreplight = SBmodel('Nutsch2005_phototaxis_noncyc_rep_light.xml');
sbmodattdark = SBmodel('Nutsch2005_phototaxis_noncyc_att_dark.xml');
sbmodattlight = SBmodel('Nutsch2005_phototaxis_noncyc_att_light.xml');
R_cw_nominal = SBparameters(sbmodspont, 'R_cw');
R_cw_10inc = R_cw_nominal + 0.1*R_cw_nominal;
R_cw_50inc = R_cw_nominal + 0.5*R_cw_nominal;
sbmodspont10 = SBparameters(sbmodspont, 'R_cw', R_cw_10inc);
sbmodspont50 = SBparameters(sbmodspont, 'R_cw', R_cw_50inc);
clear sbmodspont
sbmodrepdark10 = SBparameters(sbmodrepdark, 'R_cw', R_cw_10inc);
sbmodreplight10 = SBparameters(sbmodreplight, 'R_cw', R_cw_10inc);
sbmodrepdark50 = SBparameters(sbmodrepdark, 'R_cw', R_cw_50inc);
sbmodreplight50 = SBparameters(sbmodreplight, 'R_cw', R_cw_50inc);
clear sbmodrepdark sbmodreplight
sbmodattdark10 = SBparameters(sbmodattdark, 'R_cw', R_cw_10inc);
sbmodattlight10 = SBparameters(sbmodattlight, 'R_cw', R_cw_10inc);
sbmodattdark50 = SBparameters(sbmodattdark, 'R_cw', R_cw_50inc);
sbmodattlight50 = SBparameters(sbmodattlight, 'R_cw', R_cw_50inc);
clear sbmodattdark sbmodattlight
%Asymmetric Spontaneous Simulations, 10% increase in parameter R_cw
sboutput_spont_Rcw10 = SBsimulate(sbmodspont10, 'ode15s', tspan, [], myodeoptions);
%Asymmetric Spontaneous Simulations, 50% increase in parameter R_cw
sboutput_spont_Rcw50 = SBsimulate(sbmodspont50, 'ode15s', tspan, [], myodeoptions);
%Asymmetric Repellent Simulations, 10% increase in parameter R_cw
sboutput_rep_dark1_Rcw10 = SBsimulate(sbmodrepdark10, 'ode15s', dark1, [], myodeoptions);
initcondafterdark1 = sboutput_rep_dark1_Rcw10.statevalues(end,:);
sboutput_rep_light_Rcw10 = SBsimulate(sbmodreplight10, 'ode15s', lighton, initcondafterdark1, myodeoptions);
initcondafterlight = sboutput_rep_light_Rcw10.statevalues(end,:);
sboutput_rep_dark2_Rcw10 = SBsimulate(sbmodrepdark10, 'ode15s', dark2, initcondafterlight, myodeoptions);
%Asymmetric Repellent Simulations, 50% increase in parmaeter R_cw
sboutput_rep_dark1_Rcw50 = SBsimulate(sbmodrepdark50, 'ode15s', dark1, [], myodeoptions);
initcondafterdark1 = sboutput_rep_dark1_Rcw50.statevalues(end,:);
sboutput_rep_light_Rcw50 = SBsimulate(sbmodreplight50, 'ode15s', lighton, initcondafterdark1, myodeoptions);
initcondafterlight = sboutput_rep_light_Rcw50.statevalues(end,:);
sboutput_rep_dark2_Rcw50 = SBsimulate(sbmodrepdark50, 'ode15s', dark2, initcondafterlight, myodeoptions);
%Asymmetric Attractant Simulations, 10% increase in parameter R_cw
sboutput_att_dark1_Rcw10 = SBsimulate(sbmodattdark10, 'ode15s', dark1, [], myodeoptions);
initcondafterdark1 = sboutput_att_dark1_Rcw10.statevalues(end,:);
sboutput_att_light_Rcw10 = SBsimulate(sbmodattlight10, 'ode15s', lighton, initcondafterdark1, myodeoptions);
initcondafterlight = sboutput_att_light_Rcw10.statevalues(end,:);
sboutput_att_dark2_Rcw10 = SBsimulate(sbmodattdark10, 'ode15s', dark2, initcondafterlight, myodeoptions);
%Asymmetric Attractant Simulations, 50% increase in parameter R_cw
sboutput_att_dark1_Rcw50 = SBsimulate(sbmodattdark50, 'ode15s', dark1, [], myodeoptions);
initcondafterdark1 = sboutput_att_dark1_Rcw50.statevalues(end,:);
sboutput_att_light_Rcw50 = SBsimulate(sbmodattlight50, 'ode15s', lighton, initcondafterdark1, myodeoptions);
initcondafterlight = sboutput_att_light_Rcw50.statevalues(end,:);
sboutput_att_dark2_Rcw50 = SBsimulate(sbmodattdark50, 'ode15s', dark2, initcondafterlight, myodeoptions);
A44cwindex = stateindexSB(sbmodspont10, 'A_cw43');
A44ccwindex = stateindexSB(sbmodspont10, 'A_ccw43');
ks_cw = SBparameters(sbmodspont10, 'ks_cw');
ks_cc = SBparameters(sbmodspont10, 'ks_cc');
yfig5cspontRcw10 = (sboutput_spont_Rcw10.statevalues(:, A44cwindex)*ks_cw + sboutput_spont_Rcw10.statevalues(:, A44ccwindex)*ks_cc) / ...
max(sboutput_spont_Rcw10.statevalues(:, A44cwindex)*ks_cw + sboutput_spont_Rcw10.statevalues(:, A44ccwindex)*ks_cc);
yfig5cspontRcw50 = (sboutput_spont_Rcw50.statevalues(:, A44cwindex)*ks_cw + sboutput_spont_Rcw50.statevalues(:, A44ccwindex)*ks_cc) / ...
max(sboutput_spont_Rcw50.statevalues(:, A44cwindex)*ks_cw + sboutput_spont_Rcw50.statevalues(:, A44ccwindex)*ks_cc);
A44cwindex = stateindexSB(sbmodrepdark10, 'A_cw43');
A44ccwindex = stateindexSB(sbmodrepdark10, 'A_ccw43');
ks_cw = SBparameters(sbmodrepdark10, 'ks_cw');
ks_cc = SBparameters(sbmodrepdark10, 'ks_cc');
tfig5crepRcw10 = [sboutput_rep_dark1_Rcw10.time(:)', sboutput_rep_light_Rcw10.time(:)', sboutput_rep_dark2_Rcw10.time(:)'];
A44cwrepRcw10 = [sboutput_rep_dark1_Rcw10.statevalues(:, A44cwindex);
sboutput_rep_light_Rcw10.statevalues(:, A44cwindex);
sboutput_rep_dark2_Rcw10.statevalues(:, A44cwindex)];
A44ccwrepRcw10 = [sboutput_rep_dark1_Rcw10.statevalues(:, A44ccwindex);
sboutput_rep_light_Rcw10.statevalues(:, A44ccwindex);
sboutput_rep_dark2_Rcw10.statevalues(:, A44ccwindex)];
yfig5crepRcw10 = (A44cwrepRcw10*ks_cw + A44ccwrepRcw10*ks_cc) / ...
max(A44cwrepRcw10*ks_cw + A44ccwrepRcw10*ks_cc);
tfig5crepRcw50 = [sboutput_rep_dark1_Rcw50.time(:)', sboutput_rep_light_Rcw50.time(:)', sboutput_rep_dark2_Rcw50.time(:)'];
A44cwrepRcw50 = [sboutput_rep_dark1_Rcw50.statevalues(:, A44cwindex);
sboutput_rep_light_Rcw50.statevalues(:, A44cwindex);
sboutput_rep_dark2_Rcw50.statevalues(:, A44cwindex)];
A44ccwrepRcw50 = [sboutput_rep_dark1_Rcw50.statevalues(:, A44ccwindex);
sboutput_rep_light_Rcw50.statevalues(:, A44ccwindex);
sboutput_rep_dark2_Rcw50.statevalues(:, A44ccwindex)];
yfig5crepRcw50 = (A44cwrepRcw50*ks_cw + A44ccwrepRcw50*ks_cc) / ...
max(A44cwrepRcw50*ks_cw + A44ccwrepRcw50*ks_cc);
A44cwindex = stateindexSB(sbmodattdark10, 'A_cw43');
A44ccwindex = stateindexSB(sbmodattdark10, 'A_ccw43');
ks_cw = SBparameters(sbmodattdark10, 'ks_cw');
ks_cc = SBparameters(sbmodattdark10, 'ks_cc');
tfig5cattRcw10 = [sboutput_att_dark1_Rcw10.time(:)', sboutput_att_light_Rcw10.time(:)', sboutput_att_dark2_Rcw10.time(:)'];
A44cwattRcw10 = [sboutput_att_dark1_Rcw10.statevalues(:, A44cwindex);
sboutput_att_light_Rcw10.statevalues(:, A44cwindex);
sboutput_att_dark2_Rcw10.statevalues(:, A44cwindex)];
A44ccwattRcw10 = [sboutput_att_dark1_Rcw10.statevalues(:, A44ccwindex);
sboutput_att_light_Rcw10.statevalues(:, A44ccwindex);
sboutput_att_dark2_Rcw10.statevalues(:, A44ccwindex)];
yfig5cattRcw10 = (A44cwattRcw10*ks_cw + A44ccwattRcw10*ks_cc) / ...
max(A44cwattRcw10*ks_cw + A44ccwattRcw10*ks_cc);
tfig5cattRcw50 = [sboutput_att_dark1_Rcw50.time(:)', sboutput_att_light_Rcw50.time(:)', sboutput_att_dark2_Rcw50.time(:)'];
A44cwattRcw50 = [sboutput_att_dark1_Rcw50.statevalues(:, A44cwindex);
sboutput_att_light_Rcw50.statevalues(:, A44cwindex);
sboutput_att_dark2_Rcw50.statevalues(:, A44cwindex)];
A44ccwattRcw50 = [sboutput_att_dark1_Rcw50.statevalues(:, A44ccwindex);
sboutput_att_light_Rcw50.statevalues(:, A44ccwindex);
sboutput_att_dark2_Rcw50.statevalues(:, A44ccwindex)];
yfig5cattRcw50 = (A44cwattRcw50*ks_cw + A44ccwattRcw50*ks_cc) / ...
max(A44cwattRcw50*ks_cw + A44ccwattRcw50*ks_cc);
figure
plot(tfig5crepRcw10, yfig5crepRcw10, 'y', 'linewidth', 2)
hold on
plot(tfig5crepRcw50, yfig5crepRcw50, 'k')
legend('R_{cw} increased 10%', 'R_{cw} increased 50%')
plot(sboutput_spont_Rcw10.time, yfig5cspontRcw10, 'y', 'linewidth', 2)
plot(sboutput_spont_Rcw50.time, yfig5cspontRcw50, 'k')
plot(tfig5cattRcw10, yfig5cattRcw10, 'y', 'linewidth', 2)
plot(tfig5cattRcw50, yfig5cattRcw50, 'k')
grid on
myaxis = axis; axis([0 60 0 1.2])
text(1, 1.1, 'repellent'); text(10, 1.1, 'spontaneous'); text(25, 1.1, 'attractant')
xlabel('time, s'); y

575. Aconfchange_cw21: A_cw21 => A_cw22
   rate = A_cw21 * (44 - 21) * ks_cw
   with ks_cw = 7
576. Aconfchange_ccw21: A_ccw21 => A_ccw22
   rate = A_ccw21 * (44 - 21) * ks_cc
   with ks_cc = 7
577. Aconfchange_cw22: A_cw22 => A_cw23
   rate = A_cw22 * (44 - 22) * ks_cw
   with ks_cw = 7
578. Aconfchange_ccw22: A_ccw22 => A_ccw23
   rate = A_ccw22 * (44 - 22) * ks_cc
   with ks_cc = 7
579. Aconfchange_cw23: A_cw23 => A_cw24
   rate = A_cw23 * (44 - 23) * ks_cw
   with ks_cw = 7
580. Aconfchange_ccw23: A_ccw23 => A_ccw24
   rate = A_ccw23 * (44 - 23) * ks_cc
   with ks_cc = 7
581. Aconfchange_cw24: A_cw24 => A_cw25
   rate = A_cw24 * (44 - 24) * ks_cw
   with ks_cw = 7
582. Aconfchange_ccw24: A_ccw24 => A_ccw25
   rate = A_ccw24 * (44 - 24) * ks_cc
   with ks_cc = 7
583. Aconfchange_cw25: A_cw25 => A_cw26
   rate = A_cw25 * (44 - 25) * ks_cw
   with ks_cw = 7
584. Aconfchange_ccw25: A_ccw25 => A_ccw26
   rate = A_ccw25 * (44 - 25) * ks_cc
   with ks_cc = 7
585. Aconfchange_cw26: A_cw26 => A_cw27
   rate = A_cw26 * (44 - 26) * ks_cw
   with ks_cw = 7
586. Aconfchange_ccw26: A_ccw26 => A_ccw27
   rate = A_ccw26 * (44 - 26) * ks_cc
   with ks_cc = 7
587. Aconfchange_cw27: A_cw27 => A_cw28
   rate = A_cw27 * (44 - 27) * ks_cw
   with ks_cw = 7
588. Aconfchange_ccw27: A_ccw27 => A_ccw28
   rate = A_ccw27 * (44 - 27) * ks_cc
   with ks_cc = 7
589. Aconfchange_cw28: A_cw28 => A_cw29
   rate = A_cw28 * (44 - 28) * ks_cw
   with ks_cw = 7
590. Aconfchange_ccw28: A_ccw28 => A_ccw29
   rate = A_ccw28 * (44 - 28) * ks_cc
   with ks_cc = 7
591. Aconfchange_cw29: A_cw29 => A_cw30
   rate = A_cw29 * (44 - 29) * ks_cw
   with ks_cw = 7
592. Aconfchange_ccw29: A_ccw29 => A_ccw30
   rate = A_ccw29 * (44 - 29) * ks_cc
   with ks_cc = 7
593. Aconfchange_cw30: A_cw30 => A_cw31
   rate = A_cw30 * (44 - 30) * ks_cw
   with ks_cw = 7
594. Aconfchange_ccw30: A_ccw30 => A_ccw31
   rate = A_ccw30 * (44 - 30) * ks_cc
   with ks_cc = 7
595. Aconfchange_cw31: A_cw31 => A_cw32
   rate = A_cw31 * (44 - 31) * ks_cw
   with ks_cw = 7
596. Aconfchange_ccw31: A_ccw31 => A_ccw32
   rate = A_ccw31 * (44 - 31) * ks_cc
   with ks_cc = 7
597. Aconfchange_cw32: A_cw32 => A_cw33
   rate = A_cw32 * (44 - 32) * ks_cw
   with ks_cw = 7
598. Aconfchange_ccw32: A_ccw32 => A_ccw33
   rate = A_ccw32 * (44 - 32) * ks_cc
   with ks_cc = 7
599. Aconfchange_cw33: A_cw33 => A_cw34
   rate = A_cw33 * (44 - 33) * ks_cw
   with ks_cw = 7
600. Aconfchange_ccw33: A_ccw33 => A_ccw34
   rate = A_ccw33 * (44 - 33) * ks_cc
   with ks_cc = 7
601. Aconfchange_cw34: A_cw34 => A_cw35
   rate = A_cw34 * (44 - 34) * ks_cw
   with ks_cw = 7
602. Aconfchange_ccw34: A_ccw34 => A_ccw35
   rate = A_ccw34 * (44 - 34) * ks_cc
   with ks_cc = 7
603. Aconfchange_cw35: A_cw35 => A_cw36
   rate = A_cw35 * (44 - 35) * ks_cw
   with ks_cw = 7
604. Aconfchange_ccw35: A_ccw35 => A_ccw36
   rate = A_ccw35 * (44 - 35) * ks_cc
   with ks_cc = 7
605. Aconfchange_cw36: A_cw36 => A_cw37
   rate = A_cw36 * (44 - 36) * ks_cw
   with ks_cw = 7
606. Aconfchange_ccw36: A_ccw36 => A_ccw37
   rate = A_ccw36 * (44 - 36) * ks_cc
   with ks_cc = 7
607. Aconfchange_cw37: A_cw37 => A_cw38
   rate = A_cw37 * (44 - 37) * ks_cw
   with ks_cw = 7
608. Aconfchange_ccw37: A_ccw37 => A_ccw38
   rate = A_ccw37 * (44 - 37) * ks_cc
   with ks_cc = 7
609. Aconfchange_cw38: A_cw38 => A_cw39
   rate = A_cw38 * (44 - 38) * ks_cw
   with ks_cw = 7
610. Aconfchange_ccw38: A_ccw38 => A_ccw39
   rate = A_ccw38 * (44 - 38) * ks_cc
   with ks_cc = 7
611. Aconfchange_cw39: A_cw39 => A_cw40
   rate = A_cw39 * (44 - 39) * ks_cw
   with ks_cw = 7
612. Aconfchange_ccw39: A_ccw39 => A_ccw40
   rate = A_ccw39 * (44 - 39) * ks_cc
   with ks_cc = 7
613. Aconfchange_cw40: A_cw40 => A_cw41
   rate = A_cw40 * (44 - 40) * ks_cw
   with ks_cw = 7
614. Aconfchange_ccw40: A_ccw40 => A_ccw41
   rate = A_ccw40 * (44 - 40) * ks_cc
   with ks_cc = 7
615. Aconfchange_cw41: A_cw41 => A_cw42
   rate = A_cw41 * (44 - 41) * ks_cw
   with ks_cw = 7
616. Aconfchange_ccw41: A_ccw41 => A_ccw42
   rate = A_ccw41 * (44 - 41) * ks_cc
   with ks_cc = 7
617. Aconfchange_cw42: A_cw42 => A_cw43
   rate = A_cw42 * (44 - 42) * ks_cw
   with ks_cw = 7
618. Aconfchange_ccw42: A_ccw42 => A_ccw43
   rate = A_ccw42 * (44 - 42) * ks_cc
   with ks_cc = 7
619. Aconfchange_cw43: A_cw43 => Stop_cw + A_cw44
   rate = A_cw43 * ks_cw
   with ks_cw = 7
620. Aconfchange_ccw43: A_ccw43 => Stop_ccw + A_ccw44
   rate = A_ccw43 * ks_cc
   with ks_cc = 7
621. Stop_cwtoRev: Stop_cw => (nothing)
   rate = Stop_cw * kstop_cw
   with kstop_cw = 2.48
622. Stop_ccwtoRev: Stop_ccw => (nothing)
   rate = Stop_ccw * kstop_cc
   with kstop_cc = 2.48
623. C_cwtoE_cw0: (nothing) => E_cw0
   modifier: C_cw0 (raises the rate)
   rate = C_cw0 * k20_cw * exp(0 * C_cw)
   with k20_cw = 2.07e-09, C_cw = 0.6
624. C_ccwtoE_ccw0: (nothing) => E_ccw0
   modifier: C_ccw0 (raises the rate)
   rate = C_ccw0 * k20_cc * exp(0 * C_cc)
   with k20_cc = 2.07e-09, C_cc = 0.6
625. C_cwtoE_cw1: (nothing) => E_cw1
   modifier: C_cw1 (raises the rate)
   rate = C_cw1 * k20_cw * exp(1 * C_cw)
   with k20_cw = 2.07e-09, C_cw = 0.6
626. C_ccwtoE_ccw1: (nothing) => E_ccw1
   modifier: C_ccw1 (raises the rate)
   rate = C_ccw1 * k20_cc * exp(1 * C_cc)
   with k20_cc = 2.07e-09, C_cc = 0.6
627. C_cwtoE_cw2: (nothing) => E_cw2
   modifier: C_cw2 (raises the rate)
   rate = C_cw2 * k20_cw * exp(2 * C_cw)
   with k20_cw = 2.07e-09, C_cw = 0.6
628. C_ccwtoE_ccw2: (nothing) => E_ccw2
   modifier: C_ccw2 (raises the rate)
   rate = C_ccw2 * k20_cc * exp(2 * C_cc)
   with k20_cc = 2.07e-09, C_cc = 0.6
629. C_cwtoE_cw3: (nothing) => E_cw3
   modifier: C_cw3 (raises the rate)
   rate = C_cw3 * k20_cw * exp(3 * C_cw)
   with k20_cw = 2.07e-09, C_cw = 0.6
630. C_ccwtoE_ccw3: (nothing) => E_ccw3
   modifier: C_ccw3 (raises the rate)
   rate = C_ccw3 * k20_cc * exp(3 * C_cc)
   with k20_cc = 2.07e-09, C_cc = 0.6
631. C_cwtoE_cw4: (nothing) => E_cw4
   modifier: C_cw4 (raises the rate)
   rate = C_cw4 * k20_cw * exp(4 * C_cw)
   with k20_cw = 2.07e-09, C_cw = 0.6
632. C_ccwtoE_ccw4: (nothing) => E_ccw4
   modifier: C_ccw4 (raises the rate)
   rate = C_ccw4 * k20_cc * exp(4 * C_cc)
   with k20_cc = 2.07e-09, C_cc = 0.6
633. C_cwtoE_cw5: (nothing) => E_cw5
   modifier: C_cw5 (raises the rate)
   rate = C_cw5 * k20_cw * exp(5 * C_cw)
   with k20_cw = 2.07e-09, C_cw = 0.6
634. C_ccwtoE_ccw5: (nothing) => E_ccw5
   modifier: C_ccw5 (raises the rate)
   rate = C_ccw5 * k20_cc * exp(5 * C_cc)
   with k20_cc = 2.07e-09, C_cc = 0.6
635. C_cwtoE_cw6: (nothing) => E_cw6
   modifier: C_cw6 (raises the rate)
   rate = C_cw6 * k20_cw * exp(6 * C_cw)
   with k20_cw = 2.07e-09, C_cw = 0.6
636. C_ccwtoE_ccw6: (nothing) => E_ccw6
   modifier: C_ccw6 (raises the rate)
   rate = C_ccw6 * k20_cc * exp(6 * C_cc)
   with k20_cc = 2.07e-09, C_cc = 0.6
637. C_cwtoE_cw7: (nothing) => E_cw7
   modifier: C_cw7 (raises the rate)
   rate = C_cw7 * k20_cw * exp(7 * C_cw)
   with k20_cw = 2.07e-09, C_cw = 0.6
638. C_ccwtoE_ccw7: (nothing) => E_ccw7
   modifier: C_ccw7 (raises the rate)
   rate = C_ccw7 * k20_cc * exp(7 * C_cc)
   with k20_cc = 2.07e-09, C_cc = 0.6
639. C_cwtoE_cw8: (nothing) => E_cw8
   modifier: C_cw8 (raises the rate)
   rate = C_cw8 * k20_cw * exp(8 * C_cw)
   with k20_cw = 2.07e-09, C_cw = 0.6
640. C_ccwtoE_ccw8: (nothing) => E_ccw8
   modifier: C_ccw8 (raises the rate)
   rate = C_ccw8 * k20_cc * exp(8 * C_cc)
   with k20_cc = 2.07e-09, C_cc = 0.6
641. C_cwtoE_cw9: (nothing) => E_cw9
   modifier: C_cw9 (raises the rate)
   rate = C_cw9 * k20_cw * exp(9 * C_cw)
   with k20_cw = 2.07e-09, C_cw = 0.6
642. C_ccwtoE_ccw9: (nothing) => E_ccw9
   modifier: C_ccw9 (raises the rate)
   rate = C_ccw9 * k20_cc * exp(9 * C_cc)
   with k20_cc = 2.07e-09, C_cc = 0.6
643. C_cwtoE_cw10: (nothing) => E_cw10
   modifier: C_cw10 (raises the rate)
   rate = C_cw10 * k20_cw * exp(10 * C_cw)
   with k20_cw = 2.07e-09, C_cw = 0.6
644. C_ccwtoE_ccw10: (nothing) => E_ccw10
   modifier: C_ccw10 (raises the rate)
   rate = C_ccw10 * k20_cc * exp(10 * C_cc)
   with k20_cc = 2.07e-09, C_cc = 0.6
645. C_cwtoE_cw11: (nothing) => E_cw11
   modifier: C_cw11 (raises the rate)
   rate = C_cw11 * k20_cw * exp(11 * C_cw)
   with k20_cw = 2.07e-09, C_cw = 0.6
646. C_ccwtoE_ccw11: (nothing) => E_ccw11
   modifier: C_ccw11 (raises the rate)
   rate = C_ccw11 * k20_cc * exp(11 * C_cc)
   with k20_cc = 2.07e-09, C_cc = 0.6
647. C_cwtoE_cw12: (nothing) => E_cw12
   modifier: C_cw12 (raises the rate)
   rate = C_cw12 * k20_cw * exp(12 * C_cw)
   with k20_cw = 2.07e-09, C_cw = 0.6
648. C_ccwtoE_ccw12: (nothing) => E_ccw12
   modifier: C_ccw12 (raises the rate)
   rate = C_ccw12 * k20_cc * exp(12 * C_cc)
   with k20_cc = 2.07e-09, C_cc = 0.6
649. C_cwtoE_cw13: (nothing) => E_cw13
   modifier: C_cw13 (raises the rate)
   rate = C_cw13 * k20_cw * exp(13 * C_cw)
   with k20_cw = 2.07e-09, C_cw = 0.6
650. C_ccwtoE_ccw13: (nothing) => E_ccw13
   modifier: C_ccw13 (raises the rate)
   rate = C_ccw13 * k20_cc * exp(13 * C_cc)
   with k20_cc = 2.07e-09, C_cc = 0.6
651. C_cwtoE_cw14: (nothing) => E_cw14
   modifier: C_cw14 (raises the rate)
   rate = C_cw14 * k20_cw * exp(14 * C_cw)
   with k20_cw = 2.07e-09, C_cw = 0.6
652. C_ccwtoE_ccw14: (nothing) => E_ccw14
   modifier: C_ccw14 (raises the rate)
   rate = C_ccw14 * k20_cc * exp(14 * C_cc)
   with k20_cc = 2.07e-09, C_cc = 0.6
653. C_cwtoE_cw15: (nothing) => E_cw15
   modifier: C_cw15 (raises the rate)
   rate = C_cw15 * k20_cw * exp(15 * C_cw)
   with k20_cw = 2.07e-09, C_cw = 0.6
654. C_ccwtoE_ccw15: (nothing) => E_ccw15
   modifier: C_ccw15 (raises the rate)
   rate = C_ccw15 * k20_cc * exp(15 * C_cc)
   with k20_cc = 2.07e-09, C_cc = 0.6
655. C_cwtoE_cw16: (nothing) => E_cw16
   modifier: C_cw16 (raises the rate)
   rate = C_cw16 * k20_cw * exp(16 * C_cw)
   with k20_cw = 2.07e-09, C_cw = 0.6
656. C_ccwtoE_ccw16: (nothing) => E_ccw16
   modifier: C_ccw16 (raises the rate)
   rate = C_ccw16 * k20_cc * exp(16 * C_cc)
   with k20_cc = 2.07e-09, C_cc = 0.6
657. C_cwtoE_cw17: (nothing) => E_cw17
   modifier: C_cw17 (raises the rate)
   rate = C_cw17 * k20_cw * exp(17 * C_cw)
   with k20_cw = 2.07e-09, C_cw = 0.6
658. C_ccwtoE_ccw17: (nothing) => E_ccw17
   modifier: C_ccw17 (raises the rate)
   rate = C_ccw17 * k20_cc * exp(17 * C_cc)
   with k20_cc = 2.07e-09, C_cc = 0.6
659. C_cwtoE_cw18: (nothing) => E_cw18
   modifier: C_cw18 (raises the rate)
   rate = C_cw18 * k20_cw * exp(18 * C_cw)
   with k20_cw = 2.07e-09, C_cw = 0.6
660. C_ccwtoE_ccw18: (nothing) => E_ccw18
   modifier: C_ccw18 (raises the rate)
   rate = C_ccw18 * k20_cc * exp(18 * C_cc)
   with k20_cc = 2.07e-09, C_cc = 0.6
661. C_cwtoE_cw19: (nothing) => E_cw19
   modifier: C_cw19 (raises the rate)
   rate = C_cw19 * k20_cw * exp(19 * C_cw)
   with k20_cw = 2.07e-09, C_cw = 0.6
662. C_ccwtoE_ccw19: (nothing) => E_ccw19
   modifier: C_ccw19 (raises the rate)
   rate = C_ccw19 * k20_cc * exp(19 * C_cc)
   with k20_cc = 2.07e-09, C_cc = 0.6
663. C_cwtoE_cw20: (nothing) => E_cw20
   modifier: C_cw20 (raises the rate)
   rate = C_cw20 * k20_cw * exp(20 * C_cw)
   with k20_cw = 2.07e-09, C_cw = 0.6
664. C_ccwtoE_ccw20: (nothing) => E_ccw20
   modifier: C_ccw20 (raises the rate)
   rate = C_ccw20 * k20_cc * exp(20 * C_cc)
   with k20_cc = 2.07e-09, C_cc = 0.6
665. C_cwtoE_cw21: (nothing) => E_cw21
   modifier: C_cw21 (raises the rate)
   rate = C_cw21 * k20_cw * exp(21 * C_cw)
   with k20_cw = 2.07e-09, C_cw = 0.6
666. C_ccwtoE_ccw21: (nothing) => E_ccw21
   modifier: C_ccw21 (raises the rate)
   rate = C_ccw21 * k20_cc * exp(21 * C_cc)
   with k20_cc = 2.07e-09, C_cc = 0.6
667. C_cwtoE_cw22: (nothing) => E_cw22
   modifier: C_cw22 (raises the rate)
   rate = C_cw22 * k20_cw * exp(22 * C_cw)
   with k20_cw = 2.07e-09, C_cw = 0.6
668. C_ccwtoE_ccw22: (nothing) => E_ccw22
   modifier: C_ccw22 (raises the rate)
   rate = C_ccw22 * k20_cc * exp(22 * C_cc)
   with k20_cc = 2.07e-09, C_cc = 0.6
669. C_cwtoE_cw23: (nothing) => E_cw23
   modifier: C_cw23 (raises the rate)
   rate = C_cw23 * k20_cw * exp(23 * C_cw)
   with k20_cw = 2.07e-09, C_cw = 0.6
670. C_ccwtoE_ccw23: (nothing) => E_ccw23
   modifier: C_ccw23 (raises the rate)
   rate = C_ccw23 * k20_cc * exp(23 * C_cc)
   with k20_cc = 2.07e-09, C_cc = 0.6
671. C_cwtoE_cw24: (nothing) => E_cw24
   modifier: C_cw24 (raises the rate)
   rate = C_cw24 * k20_cw * exp(24 * C_cw)
   with k20_cw = 2.07e-09, C_cw = 0.6
672. C_ccwtoE_ccw24: (nothing) => E_ccw24
   modifier: C_ccw24 (raises the rate)
   rate = C_ccw24 * k20_cc * exp(24 * C_cc)
   with k20_cc = 2.07e-09, C_cc = 0.6
673. C_cwtoE_cw25: (nothing) => E_cw25
   modifier: C_cw25 (raises the rate)
   rate = C_cw25 * k20_cw * exp(25 * C_cw)
   with k20_cw = 2.07e-09, C_cw = 0.6
674. C_ccwtoE_ccw25: (nothing) => E_ccw25
   modifier: C_ccw25 (raises the rate)
   rate = C_ccw25 * k20_cc * exp(25 * C_cc)
   with k20_cc = 2.07e-09, C_cc = 0.6
675. C_cwtoE_cw26: (nothing) => E_cw26
   modifier: C_cw26 (raises the rate)
   rate = C_cw26 * k20_cw * exp(26 * C_cw)
   with k20_cw = 2.07e-09, C_cw = 0.6
676. C_ccwtoE_ccw26: (nothing) => E_ccw26
   modifier: C_ccw26 (raises the rate)
   rate = C_ccw26 * k20_cc * exp(26 * C_cc)
   with k20_cc = 2.07e-09, C_cc = 0.6
677. C_cwtoE_cw27: (nothing) => E_cw27
   modifier: C_cw27 (raises the rate)
   rate = C_cw27 * k20_cw * exp(27 * C_cw)
   with k20_cw = 2.07e-09, C_cw = 0.6
678. C_ccwtoE_ccw27: (nothing) => E_ccw27
   modifier: C_ccw27 (raises the rate)
   rate = C_ccw27 * k20_cc * exp(27 * C_cc)
   with k20_cc = 2.07e-09, C_cc = 0.6
679. C_cwtoE_cw28: (nothing) => E_cw28
   modifier: C_cw28 (raises the rate)
   rate = C_cw28 * k20_cw * exp(28 * C_cw)
   with k20_cw = 2.07e-09, C_cw = 0.6
680. C_ccwtoE_ccw28: (nothing) => E_ccw28
   modifier: C_ccw28 (raises the rate)
   rate = C_ccw28 * k20_cc * exp(28 * C_cc)
   with k20_cc = 2.07e-09, C_cc = 0.6
681. C_cwtoE_cw29: (nothing) => E_cw29
   modifier: C_cw29 (raises the rate)
   rate = C_cw29 * k20_cw * exp(29 * C_cw)
   with k20_cw = 2.07e-09, C_cw = 0.6
682. C_ccwtoE_ccw29: (nothing) => E_ccw29
   modifier: C_ccw29 (raises the rate)
   rate = C_ccw29 * k20_cc * exp(29 * C_cc)
   with k20_cc = 2.07e-09, C_cc = 0.6
683. C_cwtoE_cw30: (nothing) => E_cw30
   modifier: C_cw30 (raises the rate)
   rate = C_cw30 * k20_cw * exp(30 * C_cw)
   with k20_cw = 2.07e-09, C_cw = 0.6
684. C_ccwtoE_ccw30: (nothing) => E_ccw30
   modifier: C_ccw30 (raises the rate)
   rate = C_ccw30 * k20_cc * exp(30 * C_cc)
   with k20_cc = 2.07e-09, C_cc = 0.6
685. C_cwtoE_cw31: (nothing) => E_cw31
   modifier: C_cw31 (raises the rate)
   rate = C_cw31 * k20_cw * exp(31 * C_cw)
   with k20_cw = 2.07e-09, C_cw = 0.6
686. C_ccwtoE_ccw31: (nothing) => E_ccw31
   modifier: C_ccw31 (raises the rate)
   rate = C_ccw31 * k20_cc * exp(31 * C_cc)
   with k20_cc = 2.07e-09, C_cc = 0.6
687. C_cwtoE_cw32: (nothing) => E_cw32
   modifier: C_cw32 (raises the rate)
   rate = C_cw32 * k20_cw * exp(32 * C_cw)
   with k20_cw = 2.07e-09, C_cw = 0.6
688. C_ccwtoE_ccw32: (nothing) => E_ccw32
   modifier: C_ccw32 (raises the rate)
   rate = C_ccw32 * k20_cc * exp(32 * C_cc)
   with k20_cc = 2.07e-09, C_cc = 0.6
689. C_cwtoE_cw33: (nothing) => E_cw33
   modifier: C_cw33 (raises the rate)
   rate = C_cw33 * k20_cw * exp(33 * C_cw)
   with k20_cw = 2.07e-09, C_cw = 0.6
690. C_ccwtoE_ccw33: (nothing) => E_ccw33
   modifier: C_ccw33 (raises the rate)
   rate = C_ccw33 * k20_cc * exp(33 * C_cc)
   with k20_cc = 2.07e-09, C_cc = 0.6
691. C_cwtoE_cw34: (nothing) => E_cw34
   modifier: C_cw34 (raises the rate)
   rate = C_cw34 * k20_cw * exp(34 * C_cw)
   with k20_cw = 2.07e-09, C_cw = 0.6
692. C_ccwtoE_ccw34: (nothing) => E_ccw34
   modifier: C_ccw34 (raises the rate)
   rate = C_ccw34 * k20_cc * exp(34 * C_cc)
   with k20_cc = 2.07e-09, C_cc = 0.6
693. C_cwtoE_cw35: (nothing) => E_cw35
   modifier: C_cw35 (raises the rate)
   rate = C_cw35 * k20_cw * exp(35 * C_cw)
   with k20_cw = 2.07e-09, C_cw = 0.6
694. C_ccwtoE_ccw35: (nothing) => E_ccw35
   modifier: C_ccw35 (raises the rate)
   rate = C_ccw35 * k20_cc * exp(35 * C_cc)
   with k20_cc = 2.07e-09, C_cc = 0.6
695. C_cwtoE_cw36: (nothing) => E_cw36
   modifier: C_cw36 (raises the rate)
   rate = C_cw36 * k20_cw * exp(36 * C_cw)
   with k20_cw = 2.07e-09, C_cw = 0.6
696. C_ccwtoE_ccw36: (nothing) => E_ccw36
   modifier: C_ccw36 (raises the rate)
   rate = C_ccw36 * k20_cc * exp(36 * C_cc)
   with k20_cc = 2.07e-09, C_cc = 0.6
697. C_cwtoE_cw37: (nothing) => E_cw37
   modifier: C_cw37 (raises the rate)
   rate = C_cw37 * k20_cw * exp(37 * C_cw)
   with k20_cw = 2.07e-09, C_cw = 0.6
698. C_ccwtoE_ccw37: (nothing) => E_ccw37
   modifier: C_ccw37 (raises the rate)
   rate = C_ccw37 * k20_cc * exp(37 * C_cc)
   with k20_cc = 2.07e-09, C_cc = 0.6
699. C_cwtoE_cw38: (nothing) => E_cw38
   modifier: C_cw38 (raises the rate)
   rate = C_cw38 * k20_cw * exp(38 * C_cw)
   with k20_cw = 2.07e-09, C_cw = 0.6
700. C_ccwtoE_ccw38: (nothing) => E_ccw38
   modifier: C_ccw38 (raises the rate)
   rate = C_ccw38 * k20_cc * exp(38 * C_cc)
   with k20_cc = 2.07e-09, C_cc = 0.6
701. C_cwtoE_cw39: (nothing) => E_cw39
   modifier: C_cw39 (raises the rate)
   rate = C_cw39 * k20_cw * exp(39 * C_cw)
   with k20_cw = 2.07e-09, C_cw = 0.6
702. C_ccwtoE_ccw39: (nothing) => E_ccw39
   modifier: C_ccw39 (raises the rate)
   rate = C_ccw39 * k20_cc * exp(39 * C_cc)
   with k20_cc = 2.07e-09, C_cc = 0.6
703. C_cwtoE_cw40: (nothing) => E_cw40
   modifier: C_cw40 (raises the rate)
   rate = C_cw40 * k20_cw * exp(40 * C_cw)
   with k20_cw = 2.07e-09, C_cw = 0.6
704. C_ccwtoE_ccw40: (nothing) => E_ccw40
   modifier: C_ccw40 (raises the rate)
   rate = C_ccw40 * k20_cc * exp(40 * C_cc)
   with k20_cc = 2.07e-09, C_cc = 0.6
705. C_cwtoE_cw41: (nothing) => E_cw41
   modifier: C_cw41 (raises the rate)
   rate = C_cw41 * k20_cw * exp(41 * C_cw)
   with k20_cw = 2.07e-09, C_cw = 0.6
706. C_ccwtoE_ccw41: (nothing) => E_ccw41
   modifier: C_ccw41 (raises the rate)
   rate = C_ccw41 * k20_cc * exp(41 * C_cc)
   with k20_cc = 2.07e-09, C_cc = 0.6
707. C_cwtoE_cw42: (nothing) => E_cw42
   modifier: C_cw42 (raises the rate)
   rate = C_cw42 * k20_cw * exp(42 * C_cw)
   with k20_cw = 2.07e-09, C_cw = 0.6
708. C_ccwtoE_ccw42: (nothing) => E_ccw42
   modifier: C_ccw42 (raises the rate)
   rate = C_ccw42 * k20_cc * exp(42 * C_cc)
   with k20_cc = 2.07e-09, C_cc = 0.6
709. C_cwtoE_cw43: (nothing) => E_cw43
   modifier: C_cw43 (raises the rate)
   rate = C_cw43 * k20_cw * exp(43 * C_cw)
   with k20_cw = 2.07e-09, C_cw = 0.6
710. C_ccwtoE_ccw43: (nothing) => E_ccw43
   modifier: C_ccw43 (raises the rate)
   rate = C_ccw43 * k20_cc * exp(43 * C_cc)
   with k20_cc = 2.07e-09, C_cc = 0.6
711. C_cwtoE_cw44: (nothing) => E_cw44
   modifier: C_cw44 (raises the rate)
   rate = C_cw44 * k20_cw * exp(44 * C_cw)
   with k20_cw = 2.07e-09, C_cw = 0.6
712. C_ccwtoE_ccw44: (nothing) => E_ccw44
   modifier: C_ccw44 (raises the rate)
   rate = C_ccw44 * k20_cc * exp(44 * C_cc)
   with k20_cc = 2.07e-09, C_cc = 0.6
713. Start_cwtoR_cw0: Start_cw => R_cw0
   modifiers: Esum_cw (lowers the rate), E_cw0
   rate = Start_cw * kstop_cw * E_cw0 / Esum_cw
   with kstop_cw = 2.48
714. Start_ccwtoR_ccw0: Start_ccw => R_ccw0
   modifiers: Esum_ccw (lowers the rate), E_ccw0
   rate = Start_ccw * kstop_cc * E_ccw0 / Esum_ccw
   with kstop_cc = 2.48
715. Start_cwtoR_cw1: Start_cw => R_cw1
   modifiers: Esum_cw (lowers the rate), E_cw1
   rate = Start_cw * kstop_cw * E_cw1 / Esum_cw
   with kstop_cw = 2.48